EC 6.2.1.54: D-alanine--[D-alanyl-carrier protein] ligase

Reaction catalysed:
- holo-[D-alanyl-carrier protein] + D-alanine + ATP = D-alanyl-[D-alanyl-carrier protein] + AMP + diphosphate
Comments:
- The enzyme is involved in the modification of wall teichoic acids, as well as type I and IV lipoteichoic acids, with D-alanine residues.
- It activates D-alanine using ATP to form a high-energy (D-alanyl)adenylate intermediate and subsequently transfers the alanyl moiety to the phosphopantheinyl tightly-bound cofactor of a D-alanyl-carrier protein (DltC).
Class: Ligases (EC 6.-.-.-) > Forming carbon-sulfur bonds (EC 6.2.-.-) > Acid--thiol ligases (EC 6.2.1.-)
Rhea reactions: holo-[D-alanyl-carrier protein] + D-alanine + ATP = D-alanyl-[D-alanyl-carrier protein] + AMP + diphosphate (RHEA:55132)
Cofactors recorded on its proteins: pantetheine 4'-phosphate (3)
Pathways recorded on its proteins:
- Cell wall biogenesis; lipoteichoic acid biosynthesis (72)
- Secondary metabolite biosynthesis (3)

Swiss-Prot proteins (75 in 75 organisms):
- Aspergillus avenaceus: aveC (A0A5N6TQN5)
- Bacillus anthracis: dltA (Q81T97)
- Bacillus anthracis (strain A0248): dltA (C3P4I7)
- Bacillus anthracis (strain CDC 684 / NRRL 3495): dltA (C3LAH8)
- Bacillus cereus (strain 03BB102): dltA (C1EM80)
- Bacillus cereus (strain AH187): dltA (B7HK95)
- Bacillus cereus (strain AH820): dltA (B7JFV5)
- Bacillus cereus (strain ATCC 10987 / NRS 248): dltA (Q73BD2)
- Bacillus cereus (strain ATCC 14579 / DSM 31 / CCUG 7414 / JCM 2152 / NBRC 15305 / NCIMB 9373 / NCTC 2599 / NRRL B-3711): dltA (Q81G39)
- Bacillus cereus (strain B4264): dltA (B7HHC6)
- Bacillus cereus (strain G9842): dltA (B7IN64)
- Bacillus cereus (strain Q1): dltA (B9IUW2)
- Bacillus cereus (strain ZK / E33L): dltA (Q63E02)
- Bacillus cytotoxicus (strain DSM 22905 / CIP 110041 / 391-98 / NVH 391-98): dltA (A7GMR0)
- Bacillus licheniformis (strain ATCC 14580 / DSM 13 / JCM 2505 / CCUG 7422 / NBRC 12200 / NCIMB 9375 / NCTC 10341 / NRRL NRS-1264 / Gibson 46): dltA (Q65DH1)
- Bacillus mycoides (strain KBAB4) (Bacillus weihenstephanensis): dltA (A9VKV6)
- Bacillus subtilis (strain 168): dltA (P39581)
- Bacillus thuringiensis (strain Al Hakam): dltA (A0RBJ0)
- Bacillus thuringiensis subsp. konkukian (strain 97-27): dltA (Q6HLH7)
- Bacillus velezensis (strain DSM 23117 / BGSC 10A6 / LMG 26770 / FZB42) (Bacillus amyloliquefaciens subsp. plantarum): dltA (A7ZA74)
- Coccidioides immitis (strain RS) (Valley fever fungus): cocH (J3KAS2)
- Lacticaseibacillus casei (strain BL23) (Lactobacillus casei): dltA (B3WC77)
- Lacticaseibacillus paracasei (strain ATCC 334 / BCRC 17002 / CCUG 31169 / CIP 107868 / KCTC 3260 / NRRL B-441) (Lactobacillus paracasei): dltA (Q03AZ2)
- Lacticaseibacillus rhamnosus (Lactobacillus rhamnosus): dltA (P35854)
- Lactiplantibacillus plantarum (strain ATCC BAA-793 / NCIMB 8826 / WCFS1) (Lactobacillus plantarum): dltA (Q88VM6)
- Lactococcus lactis subsp. lactis (strain IL1403) (Streptococcus lactis): dltA (Q9CG49)
- Listeria innocua serovar 6a (strain ATCC BAA-680 / CLIP 11262): dltA (Q92D47)
- Listeria monocytogenes serotype 4a (strain HCC23): dltA (B8DEG2)
- Listeria monocytogenes serotype 4b (strain CLIP80459): dltA (C1L1P5)
- Listeria monocytogenes serotype 4b (strain F2365): dltA (Q721J2)
- Listeria monocytogenes serovar 1/2a (strain ATCC BAA-679 / EGD-e): dltA (Q8Y8D4)
- Listeria welshimeri serovar 6b (strain ATCC 35897 / DSM 20650 / CCUG 15529 / CIP 8149 / NCTC 11857 / SLCC 5334 / V8): dltA (A0AH92)
- Staphylococcus aureus: dltA (P0C397)
- Staphylococcus aureus (strain COL): dltA (Q5HHF2)
- Staphylococcus aureus (strain JH1): dltA (A6U039)
- Staphylococcus aureus (strain JH9): dltA (A5IRB0)
- Staphylococcus aureus (strain MRSA252): dltA (Q6GIF6)
- Staphylococcus aureus (strain MSSA476): dltA (Q6GAZ4)
- Staphylococcus aureus (strain MW2): dltA (P68878)
- Staphylococcus aureus (strain Mu3 / ATCC 700698): dltA (A7X0D6)
- Staphylococcus aureus (strain Mu50 / ATCC 700699): dltA (P68876)
- Staphylococcus aureus (strain N315): dltA (P99107)
- Staphylococcus aureus (strain NCTC 8325 / PS 47): dltA (Q2FZW6)
- Staphylococcus aureus (strain Newman): dltA (A6QFE3)
- Staphylococcus aureus (strain USA300 / TCH1516): dltA (A8Z1J1)
- Staphylococcus aureus (strain USA300): dltA (Q2FIE3)
- Staphylococcus aureus (strain bovine RF122 / ET3-1): dltA (Q2YWQ8)
- Staphylococcus epidermidis (strain ATCC 12228 / FDA PCI 1200): dltA (Q8CT93)
- Staphylococcus epidermidis (strain ATCC 35984 / DSM 28319 / BCRC 17069 / CCUG 31568 / BM 3577 / RP62A): dltA (Q5HQN0)
- Staphylococcus haemolyticus (strain JCSC1435): dltA (Q4L4U5)
- Staphylococcus xylosus: dltA (Q9X2N4)
- Streptococcus agalactiae serotype III (strain NEM316): dltA (Q8VM67)
- Streptococcus agalactiae serotype Ia (strain ATCC 27591 / A909 / CDC SS700): dltA (Q3JZ94)
- Streptococcus agalactiae serotype V (strain ATCC BAA-611 / 2603 V/R): dltA (P59591)
- Streptococcus equi subsp. equi (strain 4047): dltA (C0MBD6)
- Streptococcus mutans serotype c (strain ATCC 700610 / UA159): dltA (Q53526)
- Streptococcus pneumoniae (strain 70585): dltA (C1CB20)
- Streptococcus pneumoniae (strain ATCC 700669 / Spain 23F-1): dltA (B8ZQ14)
- Streptococcus pneumoniae (strain ATCC BAA-255 / R6): dltA (P0A399)
- Streptococcus pneumoniae (strain P1031): dltA (C1CNE9)
- Streptococcus pneumoniae (strain Taiwan19F-14): dltA (C1CU95)
- Streptococcus pneumoniae serotype 2 (strain D39 / NCTC 7466): dltA (Q04HZ7)
- Streptococcus pneumoniae serotype 4 (strain ATCC BAA-334 / TIGR4): dltA (P0A398)
- Streptococcus pyogenes serotype M1: dltA (Q99ZA6)
- Streptococcus pyogenes serotype M12 (strain MGAS9429): dltA (Q1JLB7)
- Streptococcus pyogenes serotype M18 (strain MGAS8232): dltA (Q8P0J9)
- Streptococcus pyogenes serotype M2 (strain MGAS10270): dltA (Q1JGF0)
- Streptococcus pyogenes serotype M28 (strain MGAS6180): dltA (Q48SZ3)
- Streptococcus pyogenes serotype M3 (strain ATCC BAA-595 / MGAS315): dltA (P0DA64)
- Streptococcus pyogenes serotype M3 (strain SSI-1): dltA (P0DA65)
- Streptococcus pyogenes serotype M4 (strain MGAS10750): dltA (Q1J667)
- Streptococcus pyogenes serotype M49 (strain NZ131): dltA (B5XLX5)
- Streptococcus pyogenes serotype M5 (strain Manfredo): dltA (A2RE45)
- Streptococcus pyogenes serotype M6 (strain ATCC BAA-946 / MGAS10394): dltA (Q5XBN5)
- Uncinocarpus reesii (strain UAMH 1704) (Gymnoascus siglerae): uncD (C4JF75)
